Poxvirus-OPG182 inhibition of host NF-kappa-B via IRAK2 (Human-Poxvirus)
GO-CAM causal activity model. Organism: Homo sapiens, Vaccinia virus WR.

Steps, upstream to downstream:
1. protein sequestering activity, enabled by VACWR178 [direct assay: PMID 17878161]
   input: IRAK2 [PMID 17878161]
   occurs in: host cell cytoplasm [PMID 17878161]
   part of: symbiont-mediated suppression of host NF-kappaB cascade [PMID 17878161]
   directly negatively regulates (-) step 2 (IRAK2 molecular adaptor activity) [direct assay: PMID 17878161]
2. molecular adaptor activity, enabled by IRAK2 [direct assay: PMID 17878161]
   input: TRAF6 [PMID 17878161]
   occurs in: cytoplasm [PMID 17878161]
   part of: canonical NF-kappaB signal transduction [PMID 17878161]
   directly positively regulates (+) step 3 (TRAF6 ubiquitin protein ligase activity) [direct assay: PMID 17878161]
3. ubiquitin protein ligase activity, enabled by TRAF6 [direct assay: PMID 19675569]
   input: MAP3K7 [PMID 19675569]
   occurs in: cytoplasm [PMID 19675569]
   part of: non-canonical NF-kappaB signal transduction [PMID 19675569]
   directly positively regulates (+) step 4 (MAP3K7 MAP kinase activity) [direct assay: PMID 19675569]
4. MAP kinase activity, enabled by MAP3K7 [direct assay: PMID 11865055]
   input: CHUK [PMID 11460167]
   occurs in: cytoplasm [PMID 19675569]
   part of: canonical NF-kappaB signal transduction [PMID 19675569]
   directly positively regulates (+) step 5 (CHUK IkappaB kinase activity) [direct assay: PMID 11865055]
5. IkappaB kinase activity, enabled by CHUK [author statement supported by traceable reference: PMID 18626576]
   occurs in: cytoplasm [PMID 30341167]
   part of: canonical NF-kappaB signal transduction [PMID 9252186]

Gene products: CHUK, IRAK2, MAP3K7, TRAF6, VACWR178